Organism: Homo sapiens

Regulation collected from pathway and interaction resources:
AR (Androgen receptor) regulates transcription of [this gene product] [HTRIdb; PMID 20610535]

Intercellular roles and location: intracellular

Target: GNPNAT1
Identifier: Q96EK6
Protein name: Glucosamine 6-phosphate N-acetyltransferase